RHEA:32791: L-ectoine(in) = L-ectoine(out)

Left side:
- L-ectoine [ectoine zwitterion] (inside): CHEBI:58515; formula C6H10N2O2, charge 0; SMILES CC1=[NH+][C@H](C(=O)[O-])CCN1
Right side:
- L-ectoine [ectoine zwitterion] (outside): CHEBI:58515; formula C6H10N2O2, charge 0; SMILES CC1=[NH+][C@H](C(=O)[O-])CCN1
Reaction SMILES (left to right): CC1=[NH+][C@H](C(=O)[O-])CCN1>>CC1=[NH+][C@H](C(=O)[O-])CCN1
Status: approved, transport across a membrane, chemically balanced.
